# SREK1IP1
Organism: Homo sapiens
Identifier: Q8N9Q2
Protein name: Protein SREK1IP1

Regulation collected from pathway and interaction resources:
FOXP3 (Forkhead box protein P3) regulates transcription of SREK1IP1 [HTRIdb; PMID 20554955]
Binding partners, no direction known: SDCBP [HuRI, IntAct; PMID 25416956, 32296183]; SDCBP2 [HuRI, IntAct; PMID 25416956, 32296183]; STAC3 [HuRI, IntAct; PMID 25416956, 32296183]

Intercellular roles and location: intracellular